A KEGG ortholog group

Pathways:
- Proteasome (map03050)
- Alzheimer disease (map05010)
- Parkinson disease (map05012)
- Amyotrophic lateral sclerosis (map05014)
- Huntington disease (map05016)
- Spinocerebellar ataxia (map05017)
- Prion disease (map05020)
- Pathways of neurodegeneration - multiple diseases (map05022)

Functional classification:
- KEGG Orthology (KO) > Brite Hierarchies > Protein families: metabolism > Peptidases and inhibitors
- KEGG Orthology (KO) > Brite Hierarchies > Protein families: genetic information processing > Proteasome
- Enzymes > 3. Hydrolases > 3.4  Acting on peptide bonds (peptidases) > 3.4.25  Threonine endopeptidases > 3.4.25.1  proteasome endopeptidase complex
- Peptidases and inhibitors > Threonine peptidases > Family T1: proteasome family
- Proteasome > Eukaryotic proteasome > Core particles (20S proteasome) > beta type subunits

This ortholog is 20S proteasome subunit beta 2.
KEGG ortholog K02739
Symbol: PSMB7
EC: 3.4.25.1

Genes in model organisms:
- Homo sapiens (human): PSMB7
- Mus musculus (house mouse): Psmb7
- Drosophila melanogaster (fruit fly): Prosbeta2R2, Prosbeta2R1, Prosbeta2
- Caenorhabditis elegans (nematode): pbs-2
- Saccharomyces cerevisiae (budding yeast): PUP1
- Arabidopsis thaliana (thale cress): PBB1, PBB2
- Rattus norvegicus (rat): Psmb7
- Danio rerio (zebrafish): psmb10, psmb7, psmb13a
- Schizosaccharomyces pombe (fission yeast): pup1
- Oryza sativa japonica (Japanese rice): OsPBB1

Cross-references:
- COG: COG0638

References:
- Hirano Y et al. Large- and small-scale purification of mammalian 26S proteasomes. Methods Enzymol 399:227-40 (2005) doi:10.1016/S0076-6879(05)99015-0
- Isono E and Toh-e A. [Biogenesis of the 26S proteasome in the yeast Saccharomyces cerevisiae] Tanpakushitsu Kakusan Koso 51:1224-9 (2006)
